Possible Homo sapiens genes, matched automatically to the figure's text: ATF4, ATF6, XBP1, TFAM
Possible Mus musculus genes, matched automatically to the figure's text: Atf6, Xbp1, Tfam

Caption: Stress factor-induced UPRmt is blocked and mitochondrial dynamics and biosynthesis dysfunction. Under the influence of stress factors, mitochondrial quality control can synergize with UPRmt. Hypoxia/ischemia, inflammation and hyperglycemia/hyperlipidemia induce mitochondrial dysfunction, which in turn leads to the activation of mitochondrial fission kinesins MFF/Fis1/Drp1 and the inhibition of the expression of mitochondrial fusion proteins OPA1/Mfn1 and Mfn2. This in turn leads to aggravated mitochondrial fission and mitochondrial dysfunction. This further leads to PGC1a and NRF1/NRF2-mediated mitochondrial biosynthesis impairment, decreased Tfam and mitochondrial transcription levels, and disturbance of the tricarboxylic acid cycle and oxidative phosphorylation levels, which may be important pathways of mitochondrial damage. At this time, UPR is activated, which may indirectly compensate for mitochondrial biosynthesis dysfunction and maintain cardiomyocyte function and cardiac function.
Paper: The Mitochondrial Unfolded Protein Response: A Novel Protective Pathway Targeting Cardiomyocytes. Jinfeng Liu, et al. Oxid Med Cell Longev. 2022;2022:6430342. PMC9519344, F5
Pathway figure: Mitochondrial Unfolded Protein Response: A Novel Protective Pathway Targeting Cardiomyocytes
